SMARCAL1: pathway-derived functional interactions
Reactome functional interaction network. Organism: Homo sapiens.

SMARCAL1 acts on [catalysis, same complex, shared input] TCF7L1, TCF7L2.
SMARCAL1 acts on [catalysis] AXIN1, CCND1, EN1, EN2, MMP7, MYC, MYCL, MYCN, PPARD, TBXT.
SMARCAL1 is acted on by [expression control] SIX5.
SMARCAL1 is functionally linked, without direction, to [same complex, shared input] ATR, ATRIP, BCL9, CREBBP, CTNNB1, EP300, HUS1, LEF1, PYGO1, PYGO2, RAD1, RAD17, RAD9A, RFC2, RFC3, RFC4, RFC5, RPA1, RPA2, SMAD1, SMAD4, TOPBP1.